Threonine and Lysine Metabolism in Streptomyces coelicolor A3(2)
Subsystem of Sco-GEM, a genome-scale metabolic model of Streptomyces coelicolor A3(2). It holds 15 reactions and 22 genes.
The model file names no subsystems; reactions are grouped by the subsystem or pathway that their identifiers have in BiGG, VMH, KEGG or MetaCyc, so a group may be only a fragment of its pathway.

1. L-2-amino-3-oxobutanoate decarboxylation (spontaneous) (AOBUTDs), EC 1.1.1.381
   L-2-Amino-3-oxobutanoate + H+ -> Aminoacetone + CO2  (cytoplasm)
   Genes: none (spontaneous)

2. (R)-aminopropanol dehydrogenase (APPLDHr), EC 1.1.1.75
   Aminoacetone + H+ + NADH -> 1-Aminopropan-2-ol + NAD+  (cytoplasm)

3. aspartate kinase (ASPK), EC 2.7.2.4
   L-Aspartate + ATP <-> 4-Phospho-L-aspartate + ADP  (cytoplasm)
   Genes: SCO3615

4. aspartate-semialdehyde dehydrogenase (ASAD), EC 1.2.1.11
   L-Aspartate 4-semialdehyde + NADP+ + Phosphate <-> 4-Phospho-L-aspartate + H+ + NADPH  (cytoplasm)
   Genes: SCO2640 or SCO3614

5. homoserine dehydrogenase (NADPH) (HSDy), EC 1.1.1.3
   L-Homoserine + NADP+ <-> L-Aspartate 4-semialdehyde + H+ + NADPH  (cytoplasm)
   Genes: SCF51.19c [SCO0420] or SCO5354

6. dihydrodipicolinate synthase (DHDPS), EC 4.3.3.7
   L-Aspartate 4-semialdehyde + Pyruvate -> 2,3-Dihydrodipicolinate + H2O + H+  (cytoplasm)
   Genes: SCI7.07c [SCO1889] or SCI7.30 [SCO1912] or dapA [SCO5744] or SCBAC8D1.05 [SCO6292]

7. dihydrodipicolinate reductase (NADPH) (DHDPRy), EC 1.17.1.8
   2,3-Dihydrodipicolinate + H+ + NADPH -> H2O + NADP+ + 2,3,4,5-Tetrahydrodipicolinate  (cytoplasm)
   Genes: dapB [SCO5739]

8. tetrahydrodipicolinate succinylase (THDPS), EC 2.3.1.117
   H2O + Succinyl-CoA + 2,3,4,5-Tetrahydrodipicolinate <-> CoA + N-Succinyl-2-L-amino-6-oxoheptanedioate  (cytoplasm)
   Genes: SCI7.34c [SCO1916]

9. succinyldiaminopimelate transaminase (SDPTA), EC 2.6.1.17
   2-Oxoglutarate + N-Succinyl-LL-2,6-diaminoheptanedioate <-> L-Glutamate + N-Succinyl-2-L-amino-6-oxoheptanedioate  (cytoplasm)
   Genes: argD [SCO1577] or SCH10.36 [SCO3658]

10. homoserine kinase (HSK), EC 2.7.1.39
   ATP + L-Homoserine -> ADP + H+ + O-Phospho-L-homoserine  (cytoplasm)
   Genes: SCO5356

11. threonine synthase (THRS), EC 4.2.3.1
   H2O + O-Phospho-L-homoserine -> Phosphate + L-Threonine  (cytoplasm)
   Genes: SCD95A.26 [SCO4293] or SCO5355

12. succinyl-diaminopimelate desuccinylase (SDPDS), EC 3.5.1.18
   H2O + N-Succinyl-LL-2,6-diaminoheptanedioate <-> LL-2,6-Diaminoheptanedioate + Succinate  (cytoplasm)
   Genes: SCO5139

13. diaminopimelate epimerase (DAPE), EC 5.1.1.7
   LL-2,6-Diaminoheptanedioate <-> meso-2,6-Diaminoheptanedioate  (cytoplasm)
   Genes: dapF [SCO5793]

14. diaminopimelate decarboxylase (DAPDC), EC 4.1.1.20
   meso-2,6-Diaminoheptanedioate + H+ -> CO2 + L-Lysine  (cytoplasm)
   Genes: SCO0315 or SCO5353 or SC9B5.05 [SCO6438]

15. lysine decarboxylase (LYSDC), EC 4.1.1.18
   H+ + L-Lysine -> 1,5-Diaminopentane + CO2  (cytoplasm)
   Genes: SC5F8.21c [SCO7311]

Genes: SCO2640, SCO3614, SCO3615, SCO0315, SCO5353, SC9B5.05, dapF, dapB, SCI7.07c, SCI7.30, dapA, SCBAC8D1.05, SCF51.19c, SCO5354, SCO5356, SC5F8.21c, SCO5139, argD, SCH10.36, SCI7.34c, SCD95A.26, SCO5355